Cyp12d1-d, CG33503 gene product from transcript CG33503-RA (Drosophila melanogaster)

Lipid-related gene in the LIPID MAPS Proteome Database (LMP009116). Gene ID 2768720. UniProt Q7KR10.

Synonyms: ['12d1', '12D1', 'CG18239', 'CG18240', 'CG33503', 'CT26082', 'Cyp 12d1', 'Cyp12d1', 'CYP12D1', 'Cyp12d2', 'Dmel\CG33503']
Map Location: 47D4-47D4
Catalytic Activity: RH + reduced flavoprotein + O(2) = ROH + oxidized flavoprotein + H(2)O.
Cofactor: Name=heme; Xref=ChEBI:CHEBI:30413; Evidence= ;
Similarity: Belongs to the cytochrome P450 family.
Subcellular Location: Mitochondrion membrane .
GO function: 1-alpha,25-dihydroxyvitamin D3 24-hydroxylase activity (ISS); heme binding (IEA); iron ion binding (IEA); monooxygenase activity (IEA); oxidoreductase activity, acting on paired donors, with incorporation or reduction of molecular oxygen (IEA)
GO process: oxidation-reduction process (ISS); response to DDT (IMP); response to insecticide (IMP)
GO component: membrane (IEA); mitochondrion (ISS)
Domains: Cytochrome P450; Cytochrome P450, E-class, group I; Cytochrome P450, conserved site